Organism: Homo sapiens
Assembly: Heterotetramer

Components:
- ADD1 (Alpha-adducin, UniProt P35611), 2 copies
- ADD3 (Gamma-adducin, UniProt Q9UEY8), 2 copies

Disease: A type of spastic cerebral palsy characterized by increased muscle tone of all four extremities. [ NCIT : C116904 ]
Reactome: R-HSA-5227016
Evidence: biological system reconstruction evidence based on inference from background scientific knowledge used in manual assertion (ECO:0005547)
References: PMID 29862265

Complex: Adducin complex, alpha-gamma variant
Complex Portal accession: CPX-2643

Associated exclusively with the plasma membrane where it binds the spectrin-actin complex, rather than spectrin or actin alone. Acts as an assembly factor that recruits and promotes the formation of the spectrin-actin membrane skeleton, attracting additional spectrin to the assembly lattice, and bundling and capping the fast-growing barbed end of actin filaments to prevent the addition or loss of actin subunits alpha/beta assembles are ubiquitously expressed.

Properties: Each subunit is comprised of three regions: a NH2-terminal protease-resistant globular head region, a short connecting neck and a protease-sensitive tail region. Oligomerization probably occurs through the neck and possibly also head domains.

Gene Ontology: spectrin-associated cytoskeleton (GO:0014731); regulation of actin filament polymerization (GO:0030833)